Reaction: 1,2-Diacyl-sn-glycerol(18:2(9Z,12Z)/18:3(6Z,9Z,12Z)) (MNXM1091557) + H2O (WATER) = 1-acylglycerol (18:2(9Z,12Z)) (MNXM1093335) + (6Z,9Z,12Z)-octadecatrienoate (MNXM3995)
Not balanced or not checked.
Compounds:
- 1,2-Diacyl-sn-glycerol(18:2(9Z,12Z)/18:3(6Z,9Z,12Z)) (MNXM1091557; biggM:12dgr182n6183n6)
- H2O (WATER; mnx:WATER), H2O, charge 0, SMILES [H]O[H]
- 1-acylglycerol (18:2(9Z,12Z)) (MNXM1093335; biggM:mag182n6)
- (6Z,9Z,12Z)-octadecatrienoate (MNXM3995; chebi:32391), C18H29O2, charge -1, SMILES CCCCC/C=C\C/C=C\C/C=C\CCCCC(=O)[O-]

The same reaction in each source database:
- BiGG: H+ + Gamma-linolenic acid + 1-acylglycerol (18:2(9Z,12Z)) = H2O H2O + 1,2-Diacyl-sn-glycerol(18:2(9Z,12Z)/18:3(6Z,9Z,12Z))

Names: Diacylglycerol acylhydrolase (18:2(9Z,12Z)/18:3(6Z,9Z,12Z))

Source identifiers: BiGG DAGAH_LNA_GLNA_c
MetaNetX MNXR155514
